Vitamin D-Resistant Rickets, X-Linked
Organism: Homo sapiens
Source: DisGeNet, disease

Members (2):
- CLCN5, PHEX